prickle1b (ZFIN:ZDB-GENE-030131-2152)
GO-CAM causal activity model. Organism: Danio rerio.

Annotated activities:
- prickle1b acts causally upstream of or within motor neuron migration [mutant phenotype: PMID 25769695]
- prickle1b acts causally upstream of or within neural crest cell migration [mutant phenotype: PMID 30721665]
- prickle1b acts causally upstream of or within hindbrain tangential cell migration [mutant phenotype: PMID 17651720]
- prickle1b acts causally upstream of or within facial nucleus development [mutant phenotype: PMID 17651720]
- prickle1b acts causally upstream of or within neuron migration [mutant phenotype: PMID 21521740]